Reaction: diphosphate (MNXM11) + (2E)-geranyl phosphate (MNXM731876) = dimethylallyl diphosphate (MNXM132) + isopentenyl diphosphate (MNXM83)
Not balanced or not checked.
Compounds:
- diphosphate (MNXM11; chebi:33019), HO7P2, charge -3, SMILES [H]OP(=O)([O-])OP(=O)([O-])[O-]
- (2E)-geranyl phosphate (MNXM731876; chebi:88107), C10H17O4P, charge -2, SMILES CC(C)=CCC/C(C)=C/COP(=O)([O-])[O-]
- dimethylallyl diphosphate (MNXM132; chebi:57623), C5H9O7P2, charge -3, SMILES CC(C)=CCOP(=O)([O-])OP(=O)([O-])[O-]
- isopentenyl diphosphate (MNXM83; chebi:128769), C5H9O7P2, charge -3, SMILES C=C(C)CCOP(=O)([O-])OP(=O)([O-])[O-]

The same reaction in each source database:
- ModelSEED: Isopentenyldiphosphate + DMAPP = PPi + (E)-geranyl phosphate

Names: Dimethylallyltransferase; rxn365_p; dimethylallyltranstransferase
EC numbers: 2.5.1.1 (dimethylallyltranstransferase)
Source identifiers: ModelSEED rxn35574
MetaNetX MNXR180968
